Reaction: D-ribose + trans-zeatin = 9-ribosyl-trans-zeatin + H2O
Mass and charge balanced.
Compounds:
- D-ribose (MNXM1108051; chebi:47013), C5H10O5, charge 0, SMILES OC[C@H]1OC(O)[C@H](O)[C@@H]1O
- trans-zeatin (MNXM1371472; chebi:16522), C10H13N5O, charge 0, SMILES C/C(=C\CNC1=NC=NC2=C1N=CN2)CO
- 9-ribosyl-trans-zeatin (MNXM2871; chebi:71693), C15H21N5O5, charge 0, SMILES C/C(=C\CNC1=NC=NC2=C1N=CN2[C@@H]1O[C@H](CO)[C@@H](O)[C@H]1O)CO
- H2O (WATER; mnx:WATER), H2O, charge 0, SMILES [H]O[H]

The same reaction in each source database:
- KEGG: trans-Zeatin riboside + H2O <=> Zeatin + D-Ribose
- MetaCyc: trans-zeatin riboside + H2O = D-ribofuranose + trans-zeatin
- ModelSEED: H2O + trans-Zeatin riboside = D-Ribose + Zeatin

Names: R08073; RXN-4318; rxn1162_p

Source identifiers: KEGG R08073, MetaCyc RXN-4318, ModelSEED rxn07862, ModelSEED rxn33224
MetaNetX MNXR151922
